6-Mercaptopurine
KEGG compound C02380
Also called: Mercaptopurine

Properties
  Formula: C5H4N4S
  Exact mass: 152.0157
  Mol weight: 152.18

Reactions
  Azathioprine <=> 6-Mercaptopurine + 1-Methyl-4-nitroimidazole (R08234)
  6-Mercaptopurine + 2 H2O + 2 Oxygen <=> 6-Thiourate + 2 Hydrogen peroxide (R08235, EC 1.17.3.2)
  6-Mercaptopurine + S-Adenosyl-L-methionine <=> 6-Methylmercaptopurine + S-Adenosyl-L-homocysteine (R08236, EC 2.1.1.67)
  6-Mercaptopurine + 5-Phospho-alpha-D-ribose 1-diphosphate <=> 6-Thioinosine-5'-monophosphate + Diphosphate (R08237, EC 2.4.2.8)

Pathways
  Drug metabolism - other enzymes (map00983)
  Bile secretion (map04976)

Comment
  Same as: D04931

Cross-references
  CAS: 50-44-2
  PubChem: 5422
  ChEBI: 2208 50667
  PDB-CCD: PM6[PDBj]
  NIKKAJI: J2.298E
